Glycine biosynthesis in Escherichia coli (strain UTI89 / UPEC)

Class: Amino-acid biosynthesis

Sub-pathway: glycine from L-serine
Step 1 of 1: Serine hydroxymethyltransferase, gene glyA (UTI89_C2870), UniProt Q1R8I4, EC 2.1.2.1
  (6R)-5,10-methylene-5,6,7,8-tetrahydrofolate + glycine + H2O = (6S)-5,6,7,8-tetrahydrofolate + L-serine [RHEA:15481]
  Cofactors: pyridoxal 5'-phosphate
  Location: Cytoplasm
  Evidence for the pathway: by sequence model
